L-valine biosynthesis in Clostridium botulinum (strain Alaska E43 / Type E3)

Class: Amino-acid biosynthesis

Sub-pathway: L-valine from pyruvate
Step 2 of 4: Ketol-acid reductoisomerase (NADP(+)), gene ilvC (CLH_0308), UniProt B2UYT8, EC 1.1.1.86
  (2R)-2,3-dihydroxy-3-methylbutanoate + NADP(+) = (2S)-2-acetolactate + NADPH + H(+) [RHEA:22068]
  (2R,3R)-2,3-dihydroxy-3-methylpentanoate + NADP(+) = (S)-2-ethyl-2-hydroxy-3-oxobutanoate + NADPH + H(+) [RHEA:13493]
  Cofactors: Mg(2+)
  Function: Involved in the biosynthesis of branched-chain amino acids (BCAA). Catalyzes an alkyl-migration followed by a ketol-acid reduction of (S)-2-acetolactate (S2AL) to yield (R)-2,3-dihydroxy-isovalerate. In the isomerase reaction, S2AL is rearranged via a Mg-dependent methyl migration to produce 3-hydroxy-3-methyl-2-ketobutyrate (HMKB). In the reductase reaction, this 2-ketoacid undergoes a metal-dependent reduction by NADPH to yield (R)-2,3-dihydroxy-isovalerate.
  Evidence for the pathway: by sequence model
Step 3 of 4: Dihydroxy-acid dehydratase, gene ilvD (CLH_0306), UniProt B2UYT6, EC 4.2.1.9
  (2R)-2,3-dihydroxy-3-methylbutanoate => 3-methyl-2-oxobutanoate + H2O [RHEA:24809]
  (2R,3R)-2,3-dihydroxy-3-methylpentanoate => (S)-3-methyl-2-oxopentanoate + H2O [RHEA:27694]
  Cofactors: [2Fe-2S] cluster, Mg(2+)
  Evidence for the pathway: by sequence model
